Drug: Adenosine triphosphate disodium hydrate (JAN)
KEGG drug D02300
Also called: Adenosine triphosphate disodium trihydrate; Adenosine 5'-triphosphate disodium; ATP (TN)

[Properties]
  Formula: C10H14N5Na2O13P3. 3H2O
  Exact mass: 604.9913
  Mol weight: 605.19

[Efficacy]
  Antivertigo, Metabolic enhancer

[Targets]
  ADORA

[Pathways of the targets]
  Neuroactive ligand-receptor interaction (hsa04080)

[Classification]
  Anatomical Therapeutic Chemical (ATC) classification > C CARDIOVASCULAR SYSTEM > C01 CARDIAC THERAPY > C01E OTHER CARDIAC PREPARATIONS > C01EB Other cardiac preparations > C01EB10 Adenosine
  Therapeutic category of drugs in Japan > 3  Agents affecting metabolism > 39  Other agents affecting metabolism > 399  Miscellaneous > 3992  Adenosines
  Risk category of Japanese OTC drugs > Second-class OTC drugs > Inorganic and organic chemicals > Adenosinetriphosphoric acid
  Target-based classification of drugs > G Protein-coupled receptors > Rhodopsin family > Adenosine > ADORA
  Rx-to-OTC switch list in Japan [br08314.html]

[Comment]
  Therapeutic category: 3992
  ATC code: C01EB10
  Chemical structure group: DG00243
  Product (DG00243): D00045<JP/US> D02300<JP>

[Cross-references]
  PubChem: 7849359
